# Putative tyrosine-protein phosphatase auxilin (gene DNAJC6, UniProt Q27974, BMDBP00190)

Organism: Bos taurus
Type: enzyme
EC: 3.1.3.-
General function: Involved in heat shock protein binding
Specific function: Recruits HSPA8/HSC70 to clathrin-coated vesicles and promotes uncoating of clathrin-coated vesicles (PubMed:15502813). Plays a role in clathrin-mediated endocytosis in neurons (By similarity).

## Associated metabolites
L-Tyrosine; Phosphate